Increase, Regenerative cell proliferation (forestomach epithelial cells) leads to Increase, Hyperplasia (forestomach epithelial cells)
Key event relationship 782, AOP-Wiki
Upstream event: Increase, Regenerative cell proliferation (forestomach epithelial cells)
Downstream event: Increase, Hyperplasia (forestomach epithelial cells)

Part of:
- Epithelial cytotoxicity leading to forestomach tumors (in mouse and rat) (AOP 115)

Description:
Sustained regenerative cell proliferation directly leads to hyperplasia.